MNXR130787: bile acid-CoA:amino acid N-acyltransferase

Reaction: taurine + lithocholoyl-CoA = CoA + Lithocholyltaurine
Not balanced or not checked.
Compounds:
- taurine (MNXM282; chebi:507393), C2H7NO3S, charge 0, SMILES [NH3+]CCS(=O)(=O)[O-]
- lithocholoyl-CoA (MNXM729839; chebi:87438), C45H70N7O18P3S, charge -4, SMILES C[C@H](CCC(=O)SCCNC(=O)CCNC(=O)[C@H](O)C(C)(C)COP(=O)([O-])OP(=O)([O-])OC[C@H]1O[C@@H](N2C=NC3=C2N=CN=C3N)[C@H](O)[C@@H]1OP(=O)([O-])[O-])[C@H]1CC[C@H]2[C@@H]3CC[C@@H]4C[C@H](O)CC[C@]4(C)[C@H]3CC[C@]12C
- CoA (MNXM727276; chebi:57287), C21H32N7O16P3S, charge -4, SMILES CC(C)(COP(=O)([O-])OP(=O)([O-])OC[C@H]1O[C@@H](N2C=NC3=C2N=CN=C3N)[C@H](O)[C@@H]1OP(=O)([O-])[O-])[C@@H](O)C(=O)NCCC(=O)NCCS
- Lithocholyltaurine (MNXM731415; sabiorkM:26975), C26H47NO4S, charge 0, SMILES C[C@H](CCCNCCS(=O)(=O)O)[C@H]1CC[C@H]2[C@@H]3CC[C@@H]4C[C@H](O)CC[C@]4(C)[C@H]3CC[C@]12C
EC numbers: 2.3.1.65 (bile acid-CoA:amino acid N-acyltransferase)

The same reaction in each source database:
- SABIO-RK 11777: Taurine + Lithocholoyl-CoA = Coenzyme A + Lithocholyltaurine
